hoxb1b (ZFIN:ZDB-GENE-980526-290)
Organism: Danio rerio
Type: Gene Ontology causal activity model

Annotated activities:
- hoxb1b acts causally upstream of or within fourth ventricle development [mutant phenotype: PMID 24449840]
- hoxb1b acts causally upstream of or within hindbrain development [mutant phenotype: PMID 24902847]
- hoxb1b acts causally upstream of or within rhombomere 4 development [mutant phenotype: PMID 29945667]
- hoxb1b acts causally upstream of or within hindbrain morphogenesis [mutant phenotype: PMID 23299976]
- hoxb1b acts causally upstream of or within rhombomere 4 formation [mutant phenotype: PMID 24902847]
- hoxb1b acts causally upstream of or within establishment of mitotic spindle orientation [mutant phenotype: PMID 24449840]
- hoxb1b acts causally upstream of or within nucleosome organization [direct assay: PMID 24902847]
- hoxb1b acts causally upstream of or within otic vesicle development [mutant phenotype: PMID 23299976]
- hoxb1b acts causally upstream of or within neural keel formation [mutant phenotype: PMID 24449840]
- hoxb1b acts causally upstream of or within rhombomere morphogenesis [mutant phenotype: PMID 24902847]
- hoxb1b has sequence-specific DNA binding [direct assay: PMID 24480644]